Glia-neuron interplay drives central sensitization in cancer pain
Cancer pain: molecular mechanisms and management. Wan-Li Wang, et al. Mol Biomed. 2025 Dec;6(NA). PMC12205135, F5

Glia-neuron interplay drives central sensitization in cancer pain. Astrocytic reactivity mediated through P2X7 receptors initiates CXCL12 and CXCL1 chemotaxis and IL-17A-mediated inflammatory responses. Microglial polarization via specific receptors triggers IL-1β, IL-18 and IL-6 release. Chemokine-inflammatory networks engage neuronal membrane receptors, enhancing pain signaling. Concurrent NF-κB (transcriptional activation) and JAK2-STAT3 (phosphorylation cascade) pathways synergistically upregulate pro-nociceptive gene clusters. The interplay among astrocytes, microglia, and neurons creates a microenvironment sustaining inflammatory and cancer pain mechanisms

Candidate Homo sapiens genes, from OCR of the figure and alias matching: CXCL12, CXCL1, CXCR4, CXCR2
